Category: Choledochal Cyst, Type V
Organism: Homo sapiens
Source: DisGeNet, disease

Members (5):
- AQP1, CFTR, PKHD1, SCT, SLC4A2